RHEA:16845: citrate (Si)-synthase

Enzyme classification: EC 2.3.3.1, citrate (Si)-synthase; EC 2.3.3.16, citrate synthase (unknown stereospecificity); EC 2.3.3.3, citrate (Re)-synthase
Equation: oxaloacetate + acetyl-CoA + H2O = citrate + CoA + H(+)
Participants:
- oxaloacetate [oxaloacetate(2−)]: CHEBI:16452; formula C4H2O5, charge -2; SMILES O=C([O-])CC(=O)C(=O)[O-]
- acetyl-CoA [acetyl-CoA(4−)]: CHEBI:57288; formula C23H34N7O17P3S, charge -4; SMILES CC(=O)SCCNC(=O)CCNC(=O)[C@H](O)C(C)(C)COP(=O)([O-])OP(=O)([O-])OC[C@H]1O[C@@H](n2cnc3c(N)ncnc32)[C@H](O)[C@@H]1OP(=O)([O-])[O-]
- H2O [water]: CHEBI:15377; formula H2O, charge 0; SMILES O
- citrate [citrate(3−)]: CHEBI:16947; formula C6H5O7, charge -3; SMILES O=C([O-])CC(O)(CC(=O)[O-])C(=O)[O-]
- CoA [coenzyme A(4−)]: CHEBI:57287; formula C21H32N7O16P3S, charge -4; SMILES CC(C)(COP(=O)([O-])OP(=O)([O-])OC[C@H]1O[C@@H](n2cnc3c(N)ncnc32)[C@H](O)[C@@H]1OP(=O)([O-])[O-])[C@@H](O)C(=O)NCCC(=O)NCCS
- H(+) [hydron]: CHEBI:15378; formula H, charge 1; SMILES [H+]
Reaction SMILES (left to right): O=C([O-])CC(=O)C(=O)[O-].CC(=O)SCCNC(=O)CCNC(=O)[C@H](O)C(C)(C)COP(=O)([O-])OP(=O)([O-])OC[C@H]1O[C@@H](N2C=NC3=C2N=CN=C3N)[C@H](O)[C@@H]1OP(=O)([O-])[O-].[H]O[H]>>O=C([O-])CC(O)(CC(=O)[O-])C(=O)[O-].CC(C)(COP(=O)([O-])OP(=O)([O-])OC[C@H]1O[C@@H](N2C=NC3=C2N=CN=C3N)[C@H](O)[C@@H]1OP(=O)([O-])[O-])[C@@H](O)C(=O)NCCC(=O)NCCS.[H+]
Status: approved, chemically balanced.
Gene Ontology function: GO:0036440 citrate synthase activity
Cross-references: EcoCyc CITSYN-RXN; MetaCyc CITSYN-RXN; M-CSA M0078; Reactome R-HSA-70975.4; KEGG R00351
Comment: Published in: "Computational Study of the Citrate Synthase Catalyzed Deprotonation of Acetyl-Coenzyme A and Fluoroacetyl-Coenzyme A: Demonstration of a Layered Quantum Mechanical Approach." W. Yang et al. J. Phys. Chem. B, 107, 5986-5994, 2003.

Enzymes curated in Swiss-Prot (130 proteins, 110 organisms):
- Antarctic bacterium DS2-3R: gltA, 2-methylcitrate synthase (O34002; experimental; PMID:9310359, PMID:9579066)
- Aspergillus fumigatus (Neosartorya fumigata): mcsA, 2-methylcitrate synthase, mitochondrial (Q50I20; experimental; PMID:16008561)
- Aspergillus fumigatus (strain CBS 144.89 / FGSC A1163 / CEA10) (Neosartorya fumigata): mcsA, 2-methylcitrate synthase, mitochondrial (B0YD89; experimental; PMID:17973657, PMID:31141475)
- Aspergillus nidulans (strain FGSC A4 / ATCC 38163 / CBS 112.46 / NRRL 194 / M139) (Emericella nidulans): citA, Citrate synthase, mitochondrial (O00098; by sequence model); mcsA, 2-methylcitrate synthase, mitochondrial (Q9TEM3; experimental; PMID:10712680)
- Bacillus subtilis (strain 168): citA, Citrate synthase 1 (P39119; experimental; PMID:8045898); citZ, Citrate synthase 2 (P39120; by sequence model); mmgD, Citrate/2-methylcitrate synthase (P45858; experimental; PMID:28956599)
- Clostridium kluyveri (strain ATCC 8527 / DSM 555 / NBRC 12016 / NCIMB 10680 / K1): CKL_0973, Citrate (Re)-synthase (A5N6T4; experimental; PMID:17400742)
- Corynebacterium glutamicum (strain ATCC 13032 / DSM 20300 / JCM 1318 / BCRC 11384 / CCUG 27702 / LMG 3730 / NBRC 12168 / NCIMB 10025 / NRRL B-2784 / 534): gltA, Citrate synthase (P42457; by sequence model); prpC1, 2-methylcitrate synthase 1 (Q8NSH7; experimental; PMID:11976302); prpC2, 2-methylcitrate synthase 2 (Q8NSL1; experimental; PMID:11976302)
- Cupriavidus necator (Alcaligenes eutrophus) (Ralstonia eutropha): prpC, 2-methylcitrate synthase (Q937N9; experimental; PMID:11495997)
- Dehalococcoides mccartyi (strain CBDB1): cbdbA1708, Citrate (Re)-synthase (P0DO96; experimental; PMID:21784924)
- Escherichia coli (strain K12): gltA, Citrate synthase (P0ABH7; by sequence model); prpC, 2-methylcitrate synthase (P31660; experimental; PMID:9325432, PMID:9579066)
- Fusarium solani (Filamentous fungus): mcsA, 2-methylcitrate synthase, mitochondrial (C7C435; experimental; PMID:19661181)
- Gallus gallus (Chicken): CS, Citrate synthase, mitochondrial (P23007; experimental; PMID:2337600)
- Gibberella moniliformis (Maize ear and stalk rot fungus) (Fusarium verticillioides): mcsA, 2-methylcitrate synthase, mitochondrial (C7C436; experimental; PMID:19661181)
- Haloferax volcanii (strain ATCC 29605 / DSM 3757 / JCM 8879 / NBRC 14742 / NCIMB 2012 / VKM B-1768 / DS2) (Halobacterium volcanii): citZ, Citrate synthase (D4GS06; experimental; PMID:10397837)
- Homo sapiens (Human): CS, Citrate synthase, mitochondrial (O75390; experimental; PMID:31141475)
- Mycobacterium tuberculosis (strain ATCC 35801 / TMC 107 / Erdman): gltA1, 2-methylcitrate synthase (H8F0D7; experimental; PMID:16689789)
- Pseudomonas aeruginosa (strain ATCC 15692 / DSM 22644 / CIP 104116 / JCM 14847 / LMG 12228 / 1C / PRS 101 / PAO1): gltA, Citrate synthase (P14165; experimental; PMID:2507528)
- Saccharomyces cerevisiae (strain ATCC 204508 / S288c) (Baker's yeast): CIT1, Citrate synthase, mitochondrial (P00890; experimental; PMID:17570335, PMID:28076776); CIT2, Citrate synthase, peroxisomal (P08679; experimental; PMID:3023912); CIT3, Citrate synthase 3, mitochondrial (P43635; experimental; PMID:17570335)
- Salmonella typhimurium (strain LT2 / SGSC1412 / ATCC 700720): gltA, Citrate synthase (O68883; by sequence model); prpC, 2-methylcitrate synthase (Q56063; experimental; PMID:10482501, PMID:20970504)
- Sus scrofa (Pig): CS, Citrate synthase, mitochondrial (P00889; experimental; PMID:1702991)
- Syntrophus aciditrophicus (strain SB): SYNAS_14740, Citrate (Re)-synthase (Q2LTE1; physiological direction left-to-right; experimental; PMID:23378508)
- Thermosulfidibacter takaii (strain DSM 17441 / JCM 13301 / NBRC 103674 / ABI70S6): gltA, Citrate synthase (A0A0S3QTD0; physiological direction left-to-right and right-to-left; experimental; PMID:29420286)
- Thermus thermophilus (strain ATCC BAA-163 / DSM 7039 / HB27): lys20, Homocitrate synthase (O87198; experimental; PMID:12095615)
- Yarrowia lipolytica (strain CLIB 122 / E 150) (Yeast) (Candida lipolytica): YALI0E02684g, 2-methylcitrate synthase, mitochondrial (Q6C793; experimental)
- Acetobacter aceti: aarA, Citrate synthase (P20901; by sequence model)
- Acidithiobacillus ferridurans: gltA, Citrate synthase (P51045; by sequence model)
- Acinetobacter calcoaceticus subsp. anitratus: gltA, Citrate synthase (P20902; by sequence model)
- Aedes aegypti (Yellowfever mosquito) (Culex aegypti): AAEL011789, Probable citrate synthase 2, mitochondrial (Q16P20; by sequence model); AAEL002956, Probable citrate synthase 1, mitochondrial (Q17GM7; by sequence model)
- Amblyrhynchus cristatus (Galapagos marine iguana): CS, Citrate synthase, mitochondrial (Q0GNE1; by sequence model)
- Arabidopsis thaliana (Mouse-ear cress): CSY4, Citrate synthase 4, mitochondrial (P20115; by sequence model); CSY2, Citrate synthase 2, peroxisomal (Q9LXS6; by sequence model); CSY1, Citrate synthase 1, peroxisomal (Q9LXS7; by sequence model); CSY5, Citrate synthase 5, mitochondrial (Q9M1D3; by sequence model); CSY3, Citrate synthase 3, peroxisomal (Q9SJH7; by sequence model)
- Aspergillus niger: cit-1, Citrate synthase, mitochondrial (P51044; by sequence model)
- Bartonella bacilliformis: gltA, Citrate synthase (P51031; by sequence model)
- Bartonella doshiae: gltA, Citrate synthase (Q59198; by sequence model)
- Bartonella elizabethae (Rochalimaea elizabethae): gltA, Citrate synthase (P51032; by sequence model)
- Bartonella henselae (strain ATCC 49882 / DSM 28221 / CCUG 30454 / Houston 1) (Rochalimaea henselae): gltA, Citrate synthase (P51033; by sequence model)
- Bartonella quintana (strain Toulouse) (Rochalimaea quintana): gltA, Citrate synthase (P51034; by sequence model)
- Bartonella taylorii: gltA, Citrate synthase (Q59258; by sequence model)
- Bartonella vinsonii (Rochalimaea vinsonii): gltA, Citrate synthase (P51036; by sequence model)
- Bartonella vinsonii subsp. berkhoffii: gltA, Citrate synthase (P51035; by sequence model)
- Bos taurus (Bovine): CS, Citrate synthase, mitochondrial (Q29RK1; by sequence model)
- Bradyrhizobium diazoefficiens (strain JCM 10833 / BCRC 13528 / IAM 13628 / NBRC 14792 / USDA 110): gltA, Citrate synthase (P94325; by sequence model)
- Caenorhabditis briggsae: cts-1, Probable citrate synthase, mitochondrial (Q61JF9; by sequence model)
- Caenorhabditis elegans: cts-1, Probable citrate synthase, mitochondrial (P34575; by sequence model)
- Candida tropicalis (Yeast): CIT, Citrate synthase, mitochondrial (P79024; by sequence model)
- Citrus maxima (Pomelo) (Citrus grandis): CIT, Citrate synthase, mitochondrial (P49298; by sequence model)
- Coxiella burnetii (strain RSA 493 / Nine Mile phase I): gltA, Citrate synthase (P18789; by sequence model)
- Cucurbita maxima (Pumpkin) (Winter squash): Citrate synthase, glyoxysomal (P49299; by sequence model)
- Danio rerio (Zebrafish) (Brachydanio rerio): cs, Citrate synthase, mitochondrial (Q7ZVY5; by sequence model)
- Daucus carota (Wild carrot): CS, Citrate synthase, mitochondrial (O80433; by sequence model)
- Deinococcus radiodurans (strain ATCC 13939 / DSM 20539 / JCM 16871 / CCUG 27074 / LMG 4051 / NBRC 15346 / NCIMB 9279 / VKM B-1422 / R1): gltA, Citrate synthase (Q9RWB2; by similarity)
- Dictyostelium discoideum (Social amoeba): cs, Citrate synthase, mitochondrial (Q553V1; by sequence model); gltA, Citrate synthase (Q86AV6; by sequence model); cshA, Citrate synthase, peroxisomal (Q8MQU6; by sequence model)
- Drosophila melanogaster (Fruit fly): Cs1, Probable citrate synthase, mitochondrial (Q9W401; by sequence model)
- Escherichia coli O6:H1 (strain CFT073 / ATCC 700928 / UPEC): gltA, Citrate synthase (P0ABH8; by sequence model)
- Fragaria ananassa (Strawberry) (Fragaria chiloensis x Fragaria virginiana): MCSI, Citrate synthase, mitochondrial (P83372; by sequence model)
- Glossina morsitans morsitans (Savannah tsetse fly): Probable citrate synthase, mitochondrial (Q0QHL3; by sequence model)
- Helicobacter pylori (strain ATCC 700392 / 26695) (Campylobacter pylori): gltA, Citrate synthase (P56062; by sequence model)
- Helicobacter pylori (strain J99 / ATCC 700824) (Campylobacter pylori J99): gltA, Citrate synthase (Q9ZN37; by sequence model)
- Heyndrickxia coagulans (Weizmannia coagulans): ctsA, Citrate synthase (P27660; by sequence model)
- Iguana iguana (Common iguana): CS, Citrate synthase, mitochondrial (Q0GNE0; by sequence model)
- Kajikia audax (Striped marlin) (Tetrapturus audax): cs, Citrate synthase, mitochondrial (Q6S9V5; by sequence model)
- Katsuwonus pelamis (Skipjack tuna) (Scomber pelamis): cs, Citrate synthase, mitochondrial (Q6S9V7; by sequence model)
- Leishmania braziliensis: LbrM18_V2.0760, Probable citrate synthase, mitochondrial (A4H9H8; by sequence model)
- Leishmania infantum: LinJ18.0690, Probable citrate synthase, mitochondrial (A4HXU4; by sequence model)
- Leishmania major: LmjF18.0680, Probable citrate synthase, mitochondrial (Q4QDX3; by sequence model)
- Macaca fascicularis (Crab-eating macaque) (Cynomolgus monkey): CS, Citrate synthase, mitochondrial (P0C1Z2; by sequence model)
- Mesocricetus auratus (Golden hamster): CS, Citrate synthase, mitochondrial (Q0QEL7; by sequence model)
- Mus musculus (Mouse): Cs, Citrate synthase, mitochondrial (Q9CZU6; by sequence model)
- Mycobacterium bovis (strain ATCC BAA-935 / AF2122/97): citA, Putative citrate synthase 2 (P63778; by sequence model)
- Mycobacterium tuberculosis (strain ATCC 25618 / H37Rv): prpC, 2-methylcitrate synthase (I6Y9Q3; by similarity); citA, Putative citrate synthase 2 (P9WPD3; by sequence model); gltA2, Citrate synthase 1 (P9WPD5; by sequence model)
- Mycobacterium tuberculosis (strain CDC 1551 / Oshkosh): citA, Putative citrate synthase 2 (P9WPD2; by sequence model); gltA2, Citrate synthase 1 (P9WPD4; by sequence model)
- Mycolicibacterium smegmatis (Mycobacterium smegmatis): gltA, Citrate synthase (P26491; by sequence model)
- Neurospora crassa (strain ATCC 24698 / 74-OR23-1A / CBS 708.71 / DSM 1257 / FGSC 987): cit-1, Citrate synthase, mitochondrial (P34085; by sequence model)
- Populus euphratica (Euphrates poplar): Citrate synthase (P84543; by similarity)
- Pyrococcus furiosus (strain ATCC 43587 / DSM 3638 / JCM 8422 / Vc1): gltA, Citrate synthase (Q53554; by sequence model)
- Rattus norvegicus (Rat): Cs, Citrate synthase, mitochondrial (Q8VHF5; by sequence model)
- Rhizobium meliloti (strain 1021) (Ensifer meliloti) (Sinorhizobium meliloti): gltA, Citrate synthase (O33915; by sequence model)
- Rhizobium tropici: ccsA, Citrate synthase, chromosomal (P51037; by sequence model); pcsA, Citrate synthase, plasmid (P51038; by sequence model)
- Rickettsia africae (strain ESF-5): gltA, Citrate synthase (Q59732; by sequence model)
- Rickettsia akari: gltA, Citrate synthase (Q59730; by sequence model)
- Rickettsia australis: gltA, Citrate synthase (P51039; by sequence model)
- Rickettsia bellii: gltA, Citrate synthase (Q59734; by sequence model)
- Rickettsia bellii (strain RML369-C): gltA, Citrate synthase (Q1RGV8; by sequence model)
- Rickettsia canadensis: gltA, Citrate synthase (P51041; by sequence model)
- Rickettsia conorii (strain ATCC VR-613 / Malish 7): gltA, Citrate synthase (P51042; by sequence model)
- Rickettsia conorii subsp. caspia (strain A-167) (Astrakhan rickettsia): gltA, Citrate synthase (Q59136; by sequence model)
- Rickettsia felis (strain ATCC VR-1525 / URRWXCal2) (Rickettsia azadi): gltA, Citrate synthase (P51040; by sequence model)
- Rickettsia helvetica: gltA, Citrate synthase (Q59741; by sequence model)
- Rickettsia japonica: gltA, Citrate synthase (Q59742; by sequence model)
- Rickettsia massiliae: gltA, Citrate synthase (Q59748; by sequence model)
- Rickettsia parkeri: gltA, Citrate synthase (Q59759; by sequence model)
- Rickettsia prowazekii (strain Madrid E): gltA, Citrate synthase (P09948; by sequence model)
- Rickettsia rhipicephali: gltA, Citrate synthase (Q59768; by sequence model)
- Rickettsia sibirica (strain ATCC VR-151 / 246): gltA, Citrate synthase (Q59778; by sequence model)
- Rickettsia slovaca (strain 13-B): gltA, Citrate synthase (Q59776; by sequence model)
- Rickettsia typhi (strain ATCC VR-144 / Wilmington): gltA, Citrate synthase (P51043; by sequence model)
- Saccharolobus solfataricus (strain ATCC 35092 / DSM 1617 / JCM 11322 / P2) (Sulfolobus solfataricus): gltA, Citrate synthase (P80148; by sequence model)
- Schizosaccharomyces pombe (strain 972 / ATCC 24843) (Fission yeast): cit1, Probable citrate synthase, mitochondrial (Q10306; by sequence model)
- Shewanella oneidensis (strain ATCC 700550 / JCM 31522 / CIP 106686 / LMG 19005 / NCIMB 14063 / MR-1): prpC, 2-methylcitrate synthase (Q8EJW2; by similarity)
- Solanum tuberosum (Potato): Citrate synthase, mitochondrial (Q43175; by sequence model)
- Streptococcus mutans serotype c (strain ATCC 700610 / UA159): citZ, Citrate synthase (Q59939; by sequence model)
- Streptomyces hygroscopicus: gltA, Citrate synthase (P20903; by sequence model)
- Synechocystis sp. (strain ATCC 27184 / PCC 6803 / Kazusa): gltA, Citrate synthase (Q59977; by sequence model)
- Tetrahymena thermophila: Citrate synthase, mitochondrial (P24118; by sequence model)
- Tetraodon nigroviridis (Spotted green pufferfish) (Chelonodon nigroviridis): cs, Citrate synthase, mitochondrial (Q4S5X1; by sequence model)
- Thermoplasma acidophilum (strain ATCC 25905 / DSM 1728 / JCM 9062 / NBRC 15155 / AMRC-C165): gltA, Citrate synthase (P21553; by sequence model)
- Thunnus albacares (Yellowfin tuna) (Neothunnus macropterus): cs, Citrate synthase, mitochondrial (Q6S9V9; by sequence model)
- Thunnus obesus (Bigeye tuna): cs, Citrate synthase, mitochondrial (Q6S9V8; by sequence model)
- Xenopus laevis (African clawed frog): cs, Citrate synthase, mitochondrial (Q7ZWZ5; by sequence model)
- Xenopus tropicalis (Western clawed frog) (Silurana tropicalis): cs, Citrate synthase, mitochondrial (Q28DK1; by sequence model)
- Xiphias gladius (Swordfish) (Tetrapterus imperator): cs, Citrate synthase, mitochondrial (Q6S9V6; by sequence model)

Literature: PMID:7577912, PMID:2337600, PMID:8718855, PMID:9113733
